di-n-pentyl phthalate
organism not stated, Comparative Toxicogenomics Database, MeSH C034171

Di-n-pentyl phthalate results in increased activity of protein:
- ESR1 (PMID 24994688)

Di-n-pentyl phthalate results in decreased activity of protein:
- ESR2 (PMID 24994688)
